# Cyclohexa-1,5-diene-1-carbonyl-CoA <=> Cyclohexa-2,5-diene-1-carbonyl-CoA
KEGG reaction R05609

## Equation
Cyclohexa-1,5-diene-1-carbonyl-CoA <=> Cyclohexa-2,5-diene-1-carbonyl-CoA

## Compounds
- Cyclohexa-1,5-diene-1-carbonyl-CoA (C06322, C28H42N7O17P3S)
- Cyclohexa-2,5-diene-1-carbonyl-CoA (C09809, C28H42N7O17P3S)

## Substrate-product pairs
- Cyclohexa-1,5-diene-1-carbonyl-CoA / Cyclohexa-2,5-diene-1-carbonyl-CoA (RC01997)

## Pathways
- Benzoate degradation (map00362)
- Microbial metabolism in diverse environments (map01120)
